Relations of Homo sapiens C1QL2 in Comparative Toxicogenomics Database, through Pathway Commons

C1QL2 is affected by Aflatoxin B2 alpha [PMID 30157460]; Arsenic [PMID 25304211]; N(alpha)-methyl-L-tryptophan [PMID 31054353]; S-(1,2-dichlorovinyl)-L-cysteine [PMID 35811015]; atrazine [PMID 22378314]; benzo[a]pyrene [PMID 27901495]; lipopolysaccharide [PMID 35811015]; malathion [PMID 37047231].